Organism: Drosophila melanogaster

Steps, following the curated links (steps without a link are placed after those that make their inputs):

(1) Binding
Inputs: cecropin [chromatin] + DIF dimer [nucleus]
Outputs: DIF:cecropin [nucleus]
Where:
  cecropin = complex of NF-kappaB binding sequence (IGS_0000010) (DNA), coding region (IGS_0000077) (DNA)
  DIF dimer = complex of DIF, DIF
  DIF:cecropin = complex of cecropin, DIF dimer
PMID: 10409696
Followed by: step 2

(2) Transcription
Template: coding region (IGS_0000077) (DNA) [chromatin]
Product: mRNA (IGS_0000040) [nucleus]
PMID: 12495727, 10409696

(3) Translation
Template: mRNA (IGS_0000040)
Product: Cecropin (IMR_0001819)
Compartment: cytosol
PMID: 12495727

Participating genes (1): Dif
Homo sapiens genes: IGS_0000010, IGS_0000040, IGS_0000077, IMR_0001819

Name of the pathway: expression of cecropin ( Drosophila Toll-like receptor signaling )
INOH (Pathway Commons 12) P41

PMID: 10409696